cxcl11.6 (ZFIN:ZDB-GENE-060526-78)
Organism: Danio rerio
Type: Gene Ontology causal activity model

Annotated activities:
- cxcl11.6 has chemoattractant activity [direct assay: PMID 25573892]